Pathway figure: Oral Epithelial Cells Distinguish between Candida Species with High or Low Pathogenic Potential through MicroRNA Regulation
Paper: Oral Epithelial Cells Distinguish between Candida Species with High or Low Pathogenic Potential through MicroRNA Regulation. Márton Horváth, et al. mSystems. 2021 May-Jun;6(3):e00163-21. PMC8125073, F5
Text mining of the figure suggests these Homo sapiens genes: EIF4EBP1, ANK1, ANK2, FOXP3, NCOA1, VIM, GPI, EIF4E, HIF1A, ARNT, MTOR, RPS6, SAT1, RACK1, CUL2, ELOC, RBX1, ELOB, PKM, NOS2, ADRA1B, HMOX1, CCN2, ADM, MDM2, KDM1A, CP, IGF2, TGFA

Caption: Pathway explorer results on HIF1-α signaling in Ingenuity Pathway Analysis (IPA). Significantly down- or overexpressed genes in each condition were visualized within the canonical HIF1-α signal transduction network using pathway explorer and designer tools within IPA. The individual genes affected by each treatment were marked by the corresponding colors of each condition: blue for C. parapsilosis at an MOI of 1:1, purple for an MOI of 5:1, and red for C. albicans at an MOI of 1:1.
